1-deoxy-D-xylulose 5-phosphate biosynthesis in Frankia casuarinae (strain DSM 45818 / CECT 9043 / HFP020203 / CcI3)

Class: Metabolic intermediate biosynthesis

Sub-pathway: 1-deoxy-D-xylulose 5-phosphate from D-glyceraldehyde 3-phosphate and pyruvate
Step 1 of 1: 1-deoxy-D-xylulose-5-phosphate synthase, gene dxs (Francci3_1326), UniProt Q2JDD9, EC 2.2.1.7
  D-glyceraldehyde 3-phosphate + pyruvate + H(+) = 1-deoxy-D-xylulose 5-phosphate + CO2 [RHEA:12605]
  Cofactors: Mg(2+), thiamine diphosphate
  Function: Catalyzes the acyloin condensation reaction between C atoms 2 and 3 of pyruvate and glyceraldehyde 3-phosphate to yield 1-deoxy-D-xylulose-5-phosphate (DXP).
  Evidence for the pathway: by sequence model
